Regulon: Purine regulon
Species: Clostridium sp. OhILAs
Database: RegPrecise 3
Biological process: Purine metabolism
Effector: Adenine; Guanine
Regulator family: RF00167
Regulog: Purine - Clostridiaceae
Regulator type: RNA regulatory element
Size: 3 genes in 2 operons
Method: comparative genomics reconstruction; positions are relative to the first gene's start codon

Regulated operons:
Operon guaB-guaA
  Element: ATTTAAAAACGAATA... at -325 (score 87.2)
  guaB (Clos_0533): Inosine-5'-monophosphate dehydrogenase (EC 1.1.1.205)
  guaA (Clos_0534): GMP synthase [glutamine-hydrolyzing] (EC 6.3.5.2)
Operon pbuO
  Element: GTGAATATGGATTTT... at -274 (score 80.4)
  pbuO (Clos_0535): xanthine/uracil permease family protein
